F8A1 (Homo sapiens): relations recorded in Comparative Toxicogenomics Database
This database curates links between chemicals and genes. Its gene-to-gene pairs are inferred by rule, often only because both genes are linked to the same chemical, so the cited papers may not show a direct effect.

F8A1 has its expression controlled by INS [PMID 28628672].
F8A1 is affected by (+)-catechin [PMID 24763279]; 3-isobutyl-1-methyl-7H-xanthine [PMID 28628672]; 4,4'-sulfonyldiphenol [PMID 28628672]; CGP 52608 [PMID 28238834]; N(alpha)-methyl-L-tryptophan [PMID 31054353]; Silver [PMID 26014281]; acrylamide [PMID 32763439]; chromium(6+) [PMID 30690063]; copper(II) sulfate [PMID 19549813]; dexamethasone [PMID 28628672]; disodium selenite [PMID 18175754]; doxorubicin [PMID 29803840]; indometacin [PMID 28628672]; iron dichloride [PMID 35984750]; menadione [PMID 20044591]; phenobarbital [PMID 19159669]; piroxicam [PMID 21858171]; temozolomide [PMID 31758290]; valproic acid [PMID 29154799].
F8A1 is in a complex with RORA.